CPD-19940 (cpd37164) in ModelSEED biochemistry

formula C7H7O4R, charge 0; SMILES *CC(=O)C1=C(CO)COC1=O

Synonyms: a 4-(hydroxymethyl)-3-(5-alkanoyl)-5H-furan-2-one

MetaCyc CPD-19940

Formed in:
- NAD + A-factor-type-lactones <=> NADH + H+ + CPD-19940 (rxn45155)
- CPD-19942 <=> H2O + CPD-19940 (rxn47558)